SH3PXD2B (SH3 and PX domains 2B)
Signalling relations curated in SPIKE. Organism: Homo sapiens.

- Interacts with: FASLG [PMID 19807924]